Set: GLUCOSINOLATE_BIOSYNTHESIS_FROM_TETRAHOMOMETHIONINE
Species: Arabidopsis thaliana
Database: PlantGSEA
Description: glucosinolate biosynthesis from tetrahomomethionine
Collection: other

Genes (12):
- FMO (Flavin-binding monooxygenase family protein)
- FMO GS-OX4 (flavin-monooxygenase glucosinolate S-oxygenase 4)
- SOT17 (sulfotransferase 17)
- FMO GS-OX3 (flavin-monooxygenase glucosinolate S-oxygenase 3)
- CYP79F1 (cytochrome p450 79f1)
- FMO GS-OX2 (flavin-monooxygenase glucosinolate S-oxygenase 2)
- SUR1 (Tyrosine transaminase family protein)
- CYP83A1 (cytochrome P450, family 83, subfamily A, polypeptide 1)
- FMO GS-OX1 (flavin-monooxygenase glucosinolate S-oxygenase 1)
- UGT74B1 (UDP-glucosyl transferase 74B1)
- SOT16 (sulfotransferase 16)
- SOT18 (desulfo-glucosinolate sulfotransferase 18)
